Automatic matches of the figure's words to Homo sapiens gene names (unchecked): RHO, ICAM1, VCAM1, ANKRD1

Caption: Regulation of the Hippo pathway in endothelial cells. Shear stress regulates YAP phosphorylation by integrin /RhoA signalling in endothelial cells, which controls the expression of inflammatory factors and the development of atherosclerosis.
Paper: The role of Hippo/yes‐associated protein signalling in vascular remodelling associated with cardiovascular disease. Jinlong He, et al. Br J Pharmacol. 2018 Apr;175(8):1354-1361. PMC5866970, F2
Pathway figure: Regulation of the Hippo pathway in endothelial cells
